Type: small molecule
Organism: Homo sapiens

Targets:
[this small molecule] up-regulates Vasodilation (phenotype) (indirect). PMID 26539823

Regulator: hydrosulfide
Identifier: CHEBI:29919